Type: chemical
Organism: Homo sapiens

Targets:
- [this chemical] up-regulates the activity of HTR1A by chemical activation. PMID 9205951, PMID 9550290

Regulator: lisuride
Identifier: CHEBI:51164